2 Acetyl-CoA = CoA + Acetoacetyl-CoA ( Tryptophan degradation )

Organism: Homo sapiens
Source: INOH (Pathway Commons 12) MI0021696

Steps:

(1) Transference
Equation: Acetoacetyl-CoA + CoA <=> 2 Acetyl-CoA
Takes place in: cell
Catalysed by: ACAT2 | ACAT1
Where:
  CoA = coenzyme A
Follows, from another pathway: NAD+ + (S)-3-Hydroxy-butanoyl-CoA = NADH + Acetoacetyl-CoA ( Tryptophan degradation )

Members (2): ACAT1, ACAT2